A KEGG ortholog group

Functional classification:
* KEGG Orthology (KO) > Brite Hierarchies > Protein families: genetic information processing > Chromosome and associated proteins
* Chromosome and associated proteins > Prokaryotic type > Chromosome partitioning proteins > Other chromosome partitioning proteins

The ortholog described above: integrase/recombinase XerD
KEGG ortholog K04763
Symbol: xerD

Genes in model organisms:
* Escherichia coli K-12 MG1655: xerD
* Bacillus subtilis subsp. subtilis 168: xerD
* Mycobacterium tuberculosis H37Rv: Rv1701
* Pseudomonas aeruginosa PAO1: xerD

Cross-references:
* COG: COG4974

References:
* Arciszewska LK and Sherratt DJ. Xer site-specific recombination in vitro. EMBO J 14:2112-20 (1995) PMID:7744017
